MRS2 (SGD:S000005861)
Organism: Saccharomyces cerevisiae S288C
Type: Gene Ontology causal activity model

Annotated activities:
- MRS2 has magnesium ion transmembrane transporter activity [direct assay: PMID 12628916]
- MRS2 acts in mitochondrial magnesium ion transmembrane transport [direct assay: PMID 12628916]
Other statements:
- MRS2 (located in mitochondrial inner membrane) [direct assay: PMID 10400670]
- MRS2 (located in mitochondrion) [high throughput direct assay: PMID 16823961]